Organism: Homo sapiens
Source: PanglaoDB, cell type

Members (15):
DLX1, GABBR2, GAD1, GAD2, GADD45B, MYBPC1, PARM1, PAX2, PVALB, SEMA3C, SLC32A1, SLC6A1, SST, TNFAIP8L3, VIP

Category: GABAergic neurons